N,N-dimethylglycine/sarcosine dehydrogenase (ferredoxin)
Rhea reaction RHEA:74155

Enzyme classification: EC 1.5.7.3, N,N-dimethylglycine/sarcosine dehydrogenase (ferredoxin)
Equation: oxidized 2[4Fe-4S]-[ferredoxin] + sarcosine + H2O = reduced 2[4Fe-4S]-[ferredoxin] + glycine + formaldehyde + 2 H(+)
Left side:
- oxidized 2[4Fe-4S]-[ferredoxin]: GENERIC:10004; reactive part [4Fe-4S](2+) cluster (CHEBI:33722, position 1); reactive part [4Fe-4S](2+) cluster (CHEBI:33722, position 2)
- sarcosine [sarcosine zwitterion]: CHEBI:57433; formula C3H7NO2, charge 0; SMILES C[NH2+]CC(=O)[O-]
- H2O [water]: CHEBI:15377; formula H2O, charge 0; SMILES O
Right side:
- reduced 2[4Fe-4S]-[ferredoxin]: GENERIC:10002; reactive part [4Fe-4S](1+) cluster (CHEBI:33723, position 1); reactive part [4Fe-4S](1+) cluster (CHEBI:33723, position 2)
- glycine [glycine zwitterion]: CHEBI:57305; formula C2H5NO2, charge 0; SMILES [NH3+]CC(=O)[O-]
- formaldehyde: CHEBI:16842; formula CH2O, charge 0; SMILES C=O
- 2 x H(+) [hydron]: CHEBI:15378; formula H, charge 1; SMILES [H+]
Reaction SMILES (left to right): [SH]12[Fe]3[SH]4[Fe]1[SH]1[Fe+]2[SH]3[Fe+]41.[SH]12[Fe]3[SH]4[Fe]1[SH]1[Fe+]2[SH]3[Fe+]41.C[NH2+]CC(=O)[O-].[H]O[H]>>[SH]12[Fe]3[SH]4[Fe]1[SH]1[Fe]2[SH]3[Fe+]41.[SH]12[Fe]3[SH]4[Fe]1[SH]1[Fe]2[SH]3[Fe+]41.[H]C([H])=O.[NH3+]CC(=O)[O-].[H+].[H+]
Status: approved, chemically balanced.
Cross-references: MetaCyc RXN-22743; KEGG R13029

Enzymes curated in Swiss-Prot (1 proteins, 1 organisms):
- Chromohalobacter israelensis (strain ATCC BAA-138 / DSM 3043 / CIP 106854 / NCIMB 13768 / 1H11) (Chromohalobacter salexigens): ddhC, N,N-dimethylglycine/sarcosine dehydrogenase (Q1QYW1; physiological direction left-to-right; experimental; PMID:32631860)

Literature: PMID:32631860
